Tetrahydrofolate interconversion in Bacillus anthracis

Class: One-carbon metabolism

Member: Formate--tetrahydrofolate ligase, gene fhs (BA_2107), UniProt Q81RE1, EC 6.3.4.3
  (6S)-5,6,7,8-tetrahydrofolate + formate + ATP = (6R)-10-formyltetrahydrofolate + ADP + phosphate [RHEA:20221]
  Evidence for the pathway: by sequence model
Member: Bifunctional protein FolD, gene folD (BA_4405), UniProt Q81M50, EC 1.5.1.5, 3.5.4.9
  (6R)-5,10-methylene-5,6,7,8-tetrahydrofolate + NADP(+) = (6R)-5,10-methenyltetrahydrofolate + NADPH [RHEA:22812]
  (6R)-5,10-methenyltetrahydrofolate + H2O = (6R)-10-formyltetrahydrofolate + H(+) [RHEA:23700]
  Function: Catalyzes the oxidation of 5,10-methylenetetrahydrofolate to 5,10-methenyltetrahydrofolate and then the hydrolysis of 5,10-methenyltetrahydrofolate to 10-formyltetrahydrofolate.
  Evidence for the pathway: by sequence model
Member: Serine hydroxymethyltransferase, gene glyA (BA_5558), UniProt Q81JY4, EC 2.1.2.1
  (6R)-5,10-methylene-5,6,7,8-tetrahydrofolate + glycine + H2O = (6S)-5,6,7,8-tetrahydrofolate + L-serine [RHEA:15481]
  Cofactors: pyridoxal 5'-phosphate
  Location: Cytoplasm
  Evidence for the pathway: by sequence model
